Ortholog: phosphoribosyl 1,2-cyclic phosphate 1,2-diphosphodiesterase
KEGG ortholog K20859
Symbol: phnPP
EC: 3.1.4.57

Reactions catalysed:
  alpha-D-Ribose 1,2-cyclic phosphate 5-phosphate + H2O <=> D-Ribose 2,5-bisphosphate (R10972)
  D-Ribose 2,5-bisphosphate + H2O <=> D-Ribose 5-phosphate + Orthophosphate (R10973)

Pathways:
  Phosphonate and phosphinate metabolism (map00440)

Functional classification:
  Enzymes > 3. Hydrolases > 3.1  Acting on ester bonds > 3.1.4  Phosphoric-diester hydrolases > 3.1.4.57  phosphoribosyl 1,2-cyclic phosphate 1,2-diphosphodiesterase

Cross-references:
  COG: COG0613

References:
  Ghodge SV et al. Discovery of a cyclic phosphodiesterase that catalyzes the sequential hydrolysis of both ester bonds to phosphorus. J Am Chem Soc 135:16360-3 (2013) doi:10.1021/ja409376k
